maltase-glucoamylase
Class: enzyme
Family: Glycosidases
Genes: human MGAM; mouse Mgam; rat Mgam

Ligands:
Approved drug: acarbose (inhibitor, inhibition; pKi 7.6-8.1; mouse; PMID 21669536)
Approved drug: miglitol (inhibitor, inhibition; pKi 6.0; human; PMID 20970346)
Approved drug: miglitol (inhibitor, inhibition; pKi 6.0-6.7; mouse; Inhibition across MGAM catalytic subunits; PMID 21669536)